Caption: In vitro carcinoma and tumor cell survival. Three major α6β4-dependent cancer cell survival mechanisms have been reported. Carcinoma survival has been reported to depend on the upregulation of VEGF downstream of tyrosine 1494 in β4. Exocytosis of VEGF results in the activation of its receptor, which leads to carcinoma survival through activation of the PI-3 kinase/Akt survival pathway. Interestingly, if p53 is functionally present, Akt is downregulated and carcinoma cells undergo apoptosis; this effect is also dependent upon α6β4 in these cells. In contrast to carcinomas, tumor cell survival depends on the formation of HDs and the activation of NF-κB. VEGFR, VEGF receptor.
Paper: Multiple Functions of the Integrin α6β4 in Epidermal Homeostasis and Tumorigenesis. Kevin Wilhelmsen, et al. Mol Cell Biol. 2006 Apr;26(8):2877-2886. PMC1446957, F4
Pathway figure: In vitro carcinoma and tumor cell survival
